Design, analysis and application of synthetic microbial consortia composed of two species
Design, analysis and application of synthetic microbial consortia. Xiaoqiang Jia, et al. Synth Syst Biotechnol. 2016 Jun;1(2):109-117. PMC5640696, F2

Design, analysis and application of synthetic microbial consortia composed of two species. (1) Electron transfer between G. metallireducens and M. harundinacea. (2) Metabolites exchange between B. megaterium and K. vulgare. (3) Distribute oxygenated taxanes metabolic pathway into E. coli and S. cerevisiae consortium. (4) Bacterial cell therapy systems in the future.
